Organism: Homo sapiens
Category: Metabolite Pathway / Drug Action

Description
Esmolol, sold as Brevibloc, is a cardioselective beta-1 receptor blocker drug. As a beta-blocker, esmolol blocks the agonistic effect of the sympathetic neurotransmitters by competing for receptor binding sites, and as it is cardioselective, it binds primarily to those in the heart. Esmolol is injected intravenously, and when it enters the heart, it binds to the beta-1 adrenergic receptor, preventing signalling. Normally, epinephrine and norepinephrine bind to the beta-1 adrenergic receptor with equal affinity and trigger a G-protein signalling cascade that result in the heart muscle contracting. When esmolol binds, it causes the rate and force of these heart contractions to be decreased, in order to help treat supraventricular tachycardia. Esmolol is rapidly metabolized in red blood cells, and once metabolized it is inactivated, giving it a short time of activity within the body.

Reactions
1. Transport: 3 Sodium [Extracellular Space] + Calcium [Cytosol] => Calcium [Extracellular Space] + 3 Sodium [Cytosol]; transporter: Sodium/calcium exchanger 1 (SLC8A1)
2. Transport: Potassium [Cytosol] => Potassium [Extracellular Space]; transporter: Potassium channel subfamily K member 1 (KCNK1), ATP-sensitive inward rectifier potassium channel (IKATP) (KCNJ8, ABCC8, KCNJ11, ABCC9), Voltage-gated rapid delayed rectifying potassium channel (IKr) (KCNE2, KCNH2, ALG10B), Inward rectifier potassium channel (IK1) (KCNJ2, KCNJ4), Voltage-gated slow delayed rectifying potassium channel (IK5) (KCNQ1, KCNE1), Voltage-gated ultra rapid delayed rectifying potassium channel (DLG1, KCNA5), Voltage-gated rapidly activating transient outward delayed rectifying potassium channel (IKto) (KCNIP2, KCND3), Acetylcholine-activated potassium channel (IKACh) (KCNJ5, KCNJ3)
3. Transport: Sodium [Extracellular Space] + Potassium [Cytosol] => Sodium [Cytosol] + Potassium [Extracellular Space]; transporter: Potassium/sodium hyperpolarization-activated cyclic nucleotide-gated channel 4 (HCN4)
4. Transport: 3 Sodium [Cytosol] + 2 Potassium [Extracellular Space] => 3 Sodium [Extracellular Space] + 2 Potassium [Cytosol]; transporter: Sodium/potassium ATPase (ATP1B2, ATP1A1, ATP1B1, FXYD2, ATP1A4, ATP1A2, ATP1B3, ATP1A3)
5. Transport: Sodium [Extracellular Space] => Sodium [Cytosol]; transporter: Voltage-gated sodium channel (INa) (SCN5A, SNTB1, SNTB2, SNTA1)
6. Transport: Calcium [Extracellular Space] => Calcium [Cytosol]; transporter: Voltage-gated T-type calcium channel (ICaT) (CACNA1G, CACNA1H), Voltage-depenent L-type calcium channel (CACNA2D2, CACNB1, CACNA1C)
7. Transport: Calcium [Cytosol] => Calcium [sarcoplasmic reticulum]; transporter: Ryanodine receptor 2 (RYR2)
8. Adenosine triphosphate [Cardiomyocyte, Cytosol] + Water [Cardiomyocyte, Cytosol] + Calcium [Cardiomyocyte, Cytosol] => Adenosine diphosphate [Cardiomyocyte, Cytosol] + Phosphate [Cardiomyocyte, Cytosol] + Calcium [Cardiomyocyte, sarcoplasmic reticulum]; catalyst: Sarcoplasmic/endoplasmic reticulum calcium ATPase 2 (ATP2A2) in sarcoplasmic reticulum; EC 3.6.3.8
9. Troponin + Calcium => Calcium_Troponin; in Cytoplasm

Regulation
Activation (+): cAMP-dependent protein kinase catalytic subunit alpha (PRKACA) [Cytosol]; cAMP-dependent protein kinase type I-alpha regulatory subunit (PRKAR1A) [Cytosol]; G-protein signalling cascade; Beta-1 adrenergic receptor (ADRB1) [Cell Membrane]
Activation (+): cAMP-dependent protein kinase catalytic subunit alpha (PRKACA) [Cytosol]; cAMP-dependent protein kinase catalytic subunit alpha activates Voltage-depenent L-type calcium channel; Voltage-depenent L-type calcium channel (CACNA2D2, CACNA1C, CACNB1) [Cell Membrane]
Activation (+): cAMP-dependent protein kinase catalytic subunit alpha (PRKACA) [Cytosol]; cAMP-dependent protein kinase catalytic subunit alpha activates Ryanodine receptor 2; Ryanodine receptor 2 (RYR2) [sarcoplasmic reticulum]
Activation (+): Calcium [Cytosol]; Calcium activates Ryanodine receptor 2; Ryanodine receptor 2 (RYR2) [sarcoplasmic reticulum]
Inhibition (-): Esmolol; Esmolol inhibition of Beta-1 adrenergic receptor; Beta-1 adrenergic receptor (ADRB1)
Activation (+): G-protein signalling cascade; Muscarinic acetylcholine receptor M2 (CHRM2) [Cell Membrane]; Acetylcholine-activated potassium channel (IKACh) (KCNJ5, KCNJ3)
Inhibition (-): Cardiac phospholamban inhibits Sarcoplasmic/endoplasmic reticulum calcium ATPase 2; Sarcoplasmic/endoplasmic reticulum calcium ATPase 2 (ATP2A2); Cardiac phospholamban (PLN) [sarcoplasmic reticulum]
[Calcium:Troponin] activates (+) Tropomyosin (TPM1, TPM2)

Linked pathways
Muscle Contraction via Tropomyosin; G-protein signalling cascade; Cardiac phospholamban inhibits Sarcoplasmic/endoplasmic reticulum calcium ATPase 2; Esmolol inhibition of Beta-1 adrenergic receptor; cAMP-dependent protein kinase catalytic subunit alpha activates Voltage-depenent L-type calcium channel; cAMP-dependent protein kinase catalytic subunit alpha activates Ryanodine receptor 2; Calcium activates Ryanodine receptor 2

Proteins
Sodium/potassium-transporting ATPase subunit alpha-3 (ATP1A3, P13637); Ryanodine receptor 2 (RYR2, Q92736); ATP-binding cassette sub-family C member 8 (ABCC8, Q09428); Sodium channel protein type 5 subunit alpha (SCN5A, Q14524); ATPase, (Na+)/K+ transporting, beta 4 polypeptide (B7ZKV8); Sodium/potassium-transporting ATPase subunit gamma (FXYD2, P54710); Beta-1-syntrophin (SNTB1, Q13884); Troponin; ATP-binding cassette sub-family C member 9 (ABCC9, O60706); Sodium/potassium-transporting ATPase subunit beta-3 (ATP1B3, P54709); Potassium voltage-gated channel subfamily A member 5 (KCNA5, P22460); Disks large homolog 1 (DLG1, Q12959); Sarcoplasmic/endoplasmic reticulum calcium ATPase 2 (ATP2A2, P16615); Sodium/calcium exchanger 1 (SLC8A1, P32418); Inward rectifier potassium channel 2 (KCNJ2, P63252); Muscarinic acetylcholine receptor M2 (CHRM2, P08172); cAMP-dependent protein kinase catalytic subunit alpha (PRKACA, P17612); Sodium/potassium-transporting ATPase subunit beta-1 (ATP1B1, P05026); Sodium/potassium-transporting ATPase subunit beta-2 (ATP1B2, P14415); Voltage-dependent L-type calcium channel subunit alpha-1C (CACNA1C, Q13936); Potassium voltage-gated channel subfamily H member 2 (KCNH2, Q12809); Beta-2-syntrophin (SNTB2, Q13425); Alpha-1-syntrophin (SNTA1, Q13424); Potassium voltage-gated channel subfamily KQT member 1 (KCNQ1, P51787); Sodium/potassium-transporting ATPase subunit alpha-4 (ATP1A4, Q13733); Cardiac phospholamban (PLN, P26678); Potassium/sodium hyperpolarization-activated cyclic nucleotide-gated channel 4 (HCN4, Q9Y3Q4); Sodium/potassium-transporting ATPase subunit alpha-1 (ATP1A1, P05023); Voltage-dependent calcium channel subunit alpha-2/delta-2 (CACNA2D2, Q9NY47); Voltage-dependent T-type calcium channel subunit alpha-1G (CACNA1G, O43497); ATP-sensitive inward rectifier potassium channel 11 (KCNJ11, Q14654); Voltage-dependent T-type calcium channel subunit alpha-1H (CACNA1H, O95180); Voltage-dependent L-type calcium channel subunit beta-1 (CACNB1, Q02641); Beta-1 adrenergic receptor (ADRB1, P08588); cAMP-dependent protein kinase type I-alpha regulatory subunit (PRKAR1A, P10644); Potassium voltage-gated channel subfamily E member 1 (KCNE1, P15382); Kv channel-interacting protein 2 (KCNIP2, Q9NS61); Potassium voltage-gated channel subfamily E member 2 (KCNE2, Q9Y6J6); G protein-activated inward rectifier potassium channel 1 (KCNJ3, P48549); G protein-activated inward rectifier potassium channel 4 (KCNJ5, P48544); Inward rectifier potassium channel 4 (KCNJ4, P48050); Potassium voltage-gated channel subfamily D member 3 (KCND3, Q9UK17); Potassium channel subfamily K member 1 (KCNK1, O00180); Sodium/potassium-transporting ATPase subunit alpha-2 (ATP1A2, P50993); ATP-sensitive inward rectifier potassium channel 8 (KCNJ8, Q15842); Putative Dol-P-Glc:Glc(2)Man(9)GlcNAc(2)-PP-Dol alpha-1,2-glucosyltransferase (ALG10B, Q5I7T1); Tropomyosin beta chain (TPM2, P07951); Tropomyosin alpha-1 chain (TPM1, P09493)

Metabolites
Adenosine diphosphate; Adenosine triphosphate; Calcium; Esmolol; Phosphate; Potassium; Sodium; Water

References
PMID 7612051, PMID 7957532, PMID 29126136, PMID 2825170, PMID 10477438, PMID 15164054, PMID 2430951, PMID 7536695, PMID 14702039

Pathway: Esmolol Action Pathway (SMP0000301, PW000369)